MNXR206338: reaction in the MetaNetX namespace

Reaction: Phosphatidyl Glycerol Phosphate [side 1] = Phosphatidyl Glycerol Phosphate [side 2]
Mass and charge balanced. Transport between compartments.
Compounds:
- Phosphatidyl Glycerol Phosphate (MNXM1564066; vmhM:pgp_hs), C8H11O13P2*2, charge -3, SMILES [*]C(=O)OCC(COP(=O)([O-])OCC(O)COP(=O)([O-])[O-])OC([*])=O

The same reaction in each source database:
- VMH PGP_hs_tm: Phosphatidyl Glycerol Phosphate [mitochondrion] => Phosphatidyl Glycerol Phosphate [cytosol]
